# Plekha3, pleckstrin homology domain-containing, family A (phosphoinositide binding specific) member 3 (Mus musculus)

Lipid-related gene in the LIPID MAPS Proteome Database (LMP002464). Gene ID 83435. UniProt Q9ERS4.

Synonyms: FAPP1
Alternate names: pleckstrin homology domain-containing family A member 3; FAPP-1; PH domain-containing family A member 3; phosphoinositol 4-phosphate adapter protein 1; phosphatidylinositol-four-phosphate adapter protein 1
Map Location: 2 2 D
Function: Involved in Golgi to cell surface membrane traffic. Induces membrane tubulation. Binds preferentially to phosphatidylinositol 4-phosphate (PtdIns4P) (By similarity). {ECO:0000250}.
Similarity: Contains 1 PH domain. {ECO:0000255 PROSITE- ProRule:PRU00145}.
Subcellular Location: Golgi apparatus, trans-Golgi network membrane {ECO:0000250}; Peripheral membrane protein {ECO:0000250}.
Subunit: Interacts with GTP-bound ARF1. {ECO:0000250}.
GO function: 1-phosphatidylinositol binding (IDA)
GO component: Golgi apparatus (IEA); membrane (IEA)
Domains: Pleckstrin homology domain; Pleckstrin homology-like domain